Reaction: H+ + NADPH + O2 + 4-Acetylpyridine <-> Unknown + H2O + NADP+ (SABIO-RK)

Pseudomonas fluorescens: 4-hydroxyacetophenone monooxygenase (EC 1.14.13.84), hapE (Q93TJ5). Source: Substrate specificity and enantioselectivity of 4-hydroxyacetophenone monooxygenase (PMID 12514023).
  4-Acetylpyridine + NADPH + H+ + O2 => H2O + NADP+ + Unknown; cofactor FAD; rate law Michaelis-Menten; recombinant; pH 7.5, 30 °C; concentration(4-Acetylpyridine) 0 to 0.019 M, kcat 0.5 ± 0.2 s^-1, Km(4-Acetylpyridine) 0.0019 ± 0.0001 M, concentration(NADPH) 0.00025 M, kcat/Km(4-Acetylpyridine) 300 M^-1 s^-1